Pathway figure: TLR-mediated signaling pathways in response to HSV
Paper: Toll-like receptor-mediated innate immunity against herpesviridae infection: a current perspective on viral infection signaling pathways. Wenjin Zheng, et al. Virol J. 2020;17:192. PMC7726878, F1
Candidate Homo sapiens genes, from OCR of the figure and alias matching: TLR4, TLR2, TLR1, TLR6, EGFR, TLR3, MYD88, TLR9, TAB2, IRF3, IRF7
Candidate Mus musculus genes, from OCR of the figure and alias matching: Tlr4, Tlr2, Tlr1, Tlr6, Egfr, Tlr3, Myd88, Tlr9, Traf3, Tab2, Irf3, Traf6, Irf7

Caption: TLR-mediated signaling pathways in response to HSV. Upon HSV ligand stimulation, TLR2, TLR4, and TLR9 recruit the adaptor MyD88. Once recruited, MyD88 binds the protein complex composed of IRAK and TRAF6. TRAF6 results in the phosphorylation of TAK1, which then activates the IKK complex that results in the phosphorylation and degradation of IκB. The degradation of IκB allows NF-κB to translocate into the nucleus. Alternatively, TAK1 activates the MAPK pathway, triggering the activation of AP-1. Under HSV stimulation, TLR3 is localized and phosphorylated by tyrosine kinase c-Src, EGFR, and PI3K in the endosome. Moreover, TLR3 triggers TRIF to enable TBK1, IKKε, NAP1, and TRAF3 to generate a complex. Furthermore, this complex leads to the activation of IRF3/IRF7 and NF-κB. TLR3 recruits TRAF and RIP1 to phosphorylate TAB2 and TAK1. The complex formed by TAB2 and TAK1 activates AP-1 via the MAPK pathway and NF-κB via the IKK complex-IκB pathway. Together, NF-κB, IRF3/IRF7 and AP-1 induce the expression of inflammatory cytokines to protect the host by innate immunity
